Organism: Homo sapiens

Regulation collected from pathway and interaction resources:
1. CDK2 (Cyclin-dependent kinase 2) acts on [this gene product] [HPRD, PhosphoSite, Sparser, iPTMnet, phosphoELM; PMID 33946813]
2. hsa-miR-376a* targets the mRNA of [this gene product] [miRTarBase, miRecords; PMID 17322061]
3. Phosphorylation at Ser207 by CDK2 [HPRD, PhosphoSite, Sparser, phosphoELM; PMID 33946813]
4. Phosphorylation at Ser209 by CDK2 [HPRD, PhosphoSite, phosphoELM]
5. Binding partners, no direction known: ETS1 [HINT, Lit-BM-17; PMID 20195357, 21988832]; PUF60 [HINT, HPRD, HuRI, IntAct, SPIKE; PMID 17353931, 33961781, 34133714, 10606266, 25416956]; RNPS1 [HINT, HPRD, IntAct, Lit-BM-17, SPIKE; PMID 14729963, 17353931, 33961781, 17145710]; SREK1 [HINT, HuRI; PMID 34133714]; SRPK2 [HINT, HuRI; PMID 32707033, 33961781, 34133714]; SRRM4 [HINT, HuRI; PMID 34133714]; SRSF2 [HPRD, SPIKE; PMID 8816452, 16713569]; U2AF2 [HPRD, Lit-BM-17, SPIKE; PMID 8816452, 16713569]; YWHAG [HINT, SPIKE; PMID 17353931, 36931259, 17145710]

Intercellular roles and location: intracellular
NetPath pathways: Thymic stromal lymphopoietin (TSLP)

Target: SRSF11
Identifier: Q05519
Protein name: Serine/arginine-rich splicing factor 11